glyoxalase III, Hsp31 molecular chaperone (Molecular chaperone Hsp31 and glyoxalase 3, hchA, UniProt P31658)

Organism: Escherichia coli K-12
EC: 4.2.1.130; 3.4.11.-
Copies in the complex: 2

Reactions catalysed
Pyruvaldehyde + Water => D-Lactic acid + Hydrogen Ion

Function
Functions as a holding molecular chaperone (holdase) which stabilizes unfolding intermediates and rapidly releases them in an active form once stress has abated. Plays an important role in protecting cells from severe heat shock and starvation, as well as in acid resistance of stationary-phase cells. It uses temperature-induced exposure of structured hydrophobic domains to capture and stabilizes early unfolding and denatured protein intermediates under severe thermal stress. Catalyzes the conversion of methylglyoxal (MG) to D-lactate in a single glutathione (GSH)-independent step. It can also use phenylglyoxal as substrate. Glyoxalase activity protects cells against dicarbonyl stress. Displays an aminopeptidase activity that is specific against peptide substrates with alanine or basic amino acids (lysine, arginine) at N-terminus. Functions as a holding molecular chaperone (holdase) which stabilizes unfolding intermediates and rapidly releases them in an active form once stress has abated. Plays an important role in protecting cells from severe heat shock and starvation, as well as in acid resistance of stationary-phase cells. It uses temperature-induced exposure of structured hydrophobic domains to capture and stabilizes early unfolding and denatured protein intermediates under severe thermal stress. Catalyzes the conversion of methylglyoxal (MG) to D-lactate in a single glutathione (GSH)-independent step. It can also use phenylglyoxal as substrate. Glyoxalase activity protects cells against dicarbonyl stress. Displays an aminopeptidase activity that is specific against peptide substrates with alanine or basic amino acids (lysine, arginine) at N-terminus..